MNXR124667: Bilirubin UDP-glucuronosyltransferase

Reaction: UDP (MNXM1102128) + (4E,15E)-bilirubin IXalpha C8-beta-D-glucuronoside (MNXM1103949) = UDP-alpha-D-glucuronate (MNXM1104890) + (4Z,15Z)-bilirubin IXalpha (MNXM1371811)
Mass and charge balanced.
Compounds:
- UDP (MNXM1102128; chebi:58223), C9H11N2O12P2, charge -3, SMILES O=C1C=CN([C@@H]2O[C@H](COP(=O)([O-])OP(=O)([O-])[O-])[C@@H](O)[C@H]2O)C(=O)N1
- (4E,15E)-bilirubin IXalpha C8-beta-D-glucuronoside (MNXM1103949; chebi:57767), C39H42N4O12, charge -2, SMILES C=CC1=C(C)/C(=C\C2=C(C)C(CCC(=O)[O-])=C(CC3=C(CCC(=O)O[C@@H]4O[C@H](C(=O)[O-])[C@@H](O)[C@H](O)[C@H]4O)C(C)=C(/C=C4/NC(=O)C(C)=C4C=C)N3)N2)NC1=O
- UDP-alpha-D-glucuronate (MNXM1104890; chebi:58052), C15H19N2O18P2, charge -3, SMILES O=C1C=CN([C@@H]2O[C@H](COP(=O)([O-])OP(=O)([O-])O[C@H]3O[C@H](C(=O)[O-])[C@@H](O)[C@H](O)[C@H]3O)[C@@H](O)[C@H]2O)C(=O)N1
- (4Z,15Z)-bilirubin IXalpha (MNXM1371811; chebi:57977), C33H34N4O6, charge -2, SMILES C=CC1=C(C)/C(=C/C2=C(C)C(CCC(=O)[O-])=C(CC3=C(CCC(=O)[O-])C(C)=C(/C=C4\NC(=O)C(C)=C4C=C)N3)N2)NC1=O
EC numbers: 2.4.1.17 (glucuronosyltransferase)

The same reaction in each source database:
- BiGG BILIRBU (Bilirubin UDP-glucuronosyltransferase): UDP C9H11N2O12P2 + Bilirubin monoglucuronide = 2 H+ + UDP-D-glucuronate + Bilirubin cytosol
- BiGG UGT1A10c (UDP-Glucuronosyltransferase 1-10 Precursor, Cytosol): UDP C9H11N2O12P2 + Bilirubin monoglucuronide = UDP-D-glucuronate + Bilirubin cytosol
- BiGG UGT1A10r (UDP-glucuronosyltransferase 1-10 precursor, microsomal): Bilirubin monoglucuronide + UDP C9H11N2O12P2 = 2 H+ + Bilirubin cytosol + UDP-D-glucuronate
- BiGG UGT1A10r_1 (UDP-Glucuronosyltransferase 1-10 Precursor, Microsomal): Bilirubin monoglucuronide + UDP C9H11N2O12P2 = Bilirubin cytosol + UDP-D-glucuronate
- MetaCyc RXN-19359: UDP-alpha-D-glucuronate + (Z,Z)-bilirubin-IX alpha => C12-beta-glucuronosyl-bilirubin-IX alpha + UDP
- SABIO-RK 14068: UDPglucuronate + Bilirubin = UDP + Bilirubin-glucuronoside
- ModelSEED rxn43079: H+ + UDPglucuronate + Bilirubin = UDP + Bilirubin-glucuronoside
